Organism: Homo sapiens
Source: PhosphoSitePlus regulatory sites

Modified sites with a known effect (11):
- T7 phosphorylation: _MAEQEPtAEQLAQI | function: activity, induced | process: carcinogenesis, induced; cell motility, induced | PMID 38355643
- S34 phosphorylation: YKPPAQKsIQEIQEL | domain Rho_GDI | function: molecular association, regulation | process: cell adhesion, altered | protein binding: RHOA (disrupted) | PMID 20472934; 34133221
- T91 phosphorylation: GPLELDLtGDLESFK | function: activity, induced | process: carcinogenesis, induced; cell motility, induced | PMID 38355643
- S96 phosphorylation: DLTGDLEsFKKQSFV | domain Rho_GDI | function: activity, induced; molecular association, regulation | process: signaling pathway regulation; transcription, altered | protein binding: RHOA (disrupted); RAC1 (disrupted) | note: promotes RhoA and Rac1 signaling, promotes amylase secretion from pancreatic acini; thrombin induced activation | PMID 17636025; 23776598
- S101 phosphorylation: LESFKKQsFVLKEGV | domain Rho_GDI | function: molecular association, regulation; enzymatic activity, inhibited; phosphorylation | protein binding: RAC1 (disrupted); RhoGDI alpha (induced); CDC42 iso1 (disrupted) | note: affects phosphorylation of RhoGDI alpha S174; regulate the local accumulation of active Rac1 | PMID 20028975; 24820414; 32003021
- K138 sumoylation: HTYRKGVkIDKTDYM | domain Rho_GDI | function: phosphorylation | process: cell cycle regulation; carcinogenesis, inhibited; cell growth, inhibited; transcription, inhibited; signaling pathway regulation | note: downregulation of Cyclin D1 expression, and MEK1/2/Erk inhibition of C-Jun/AP1, repression of cyclin D1 transcription | PMID 24342356
- K141 acetylation: RKGVKIDkTDYMVGS | domain Rho_GDI | process: cytoskeletal reorganization | PMID 16916647
- Y156 phosphorylation: YGPRAEEyEFLTPVE | domain Rho_GDI | function: molecular association, regulation; enzymatic activity, inhibited; intracellular localization | process: carcinogenesis, induced; cell motility, induced | protein binding: RHOA (disrupted); RAC1 (disrupted); CDC42 iso1 (disrupted) | PMID 16943322; 20028975; 32003021; 34532864
- S174 phosphorylation: KGMLARGsYSIKSRF | domain Rho_GDI | function: activity, induced; molecular association, regulation; enzymatic activity, induced | process: exocytosis, induced; transcription, altered | protein binding: CDC42 (disrupted); RHOA (disrupted); RAC1 (disrupted); CDC42 iso1 (disrupted) | note: RhoA activation; RhoGTPase activation, induces insulin secretion | PMID 18768928; 20028975; 29873699; 32003021
- S176 phosphorylation: MLARGSYsIKSRFTD | domain Rho_GDI | function: activity, induced; molecular association, regulation; enzymatic activity, induced | process: carcinogenesis, induced; cell motility, induced; signaling pathway regulation | protein binding: 14-3-3 theta (induced) | note: 14-3-3 theta (aka 14-3-3tau) interaction with RhoGD1 alpha is necessary for the release and activation of RhoA, Rac1 and Cdc42 | PMID 24820414
- K178 acetylation: ARGSYSIkSRFTDDD | domain Rho_GDI | function: molecular association, regulation | process: cytoskeletal reorganization | protein binding: RHOA (disrupted) | note: affects actin filament formation | PMID 26719334

Protein: ARHGDIA (Rho GDP dissociation inhibitor alpha)
Protein type: Apoptosis; Cell adhesion; Cell development/differentiation; G protein regulator, misc.; Motility/polarity/chemotaxis
UniProt: P52565
